Organism: Pseudomonas aeruginosa PAO1
Location: Outer Membrane
General function: peptidoglycan turnover
Specific function: hydrolase activity, hydrolyzing O-glycosyl compounds

## Gene Ontology
Component: outer membrane
Function: hydrolase activity, hydrolyzing O-glycosyl compounds
Process: peptidoglycan turnover

Protein: probable membrane-bound lytic murein transglycolase A (PA1222); also called mltA